Relations of Homo sapiens ATP8B4 in Comparative Toxicogenomics Database, through Pathway Commons
Gene-to-gene relations here were derived automatically, often by joining two papers through a shared chemical. They need not mean that one gene acts on the other.

ATP8B4 has its expression controlled by NOG [PMID 27188386].
ATP8B4 is affected by N-Nitrosopyrrolidine [PMID 32234424]; O-methyleugenol [PMID 32234424]; S-(1,2-dichlorovinyl)-L-cysteine [PMID 35811015]; aflatoxin B1 [PMID 32234424]; all-trans-retinoic acid [PMID 33167477]; benzo[a]pyrene [PMID 19770486, 27901495, 32234424]; bisphenol A [PMID 31601247]; boron molecular entity [PMID 30684454]; butanal [PMID 26079696]; cadmium atom [PMID 24376830]; cytarabine [PMID 21198554]; dorsomorphin [PMID 27188386]; entinostat [PMID 27188386]; lipopolysaccharide [PMID 35811015]; silicon dioxide [PMID 25895662]; testosterone [PMID 33359661]; tungsten molecular entity [PMID 28666766]; urethane [PMID 28818685]; valproic acid [PMID 28001369]; vorinostat [PMID 26272509, 27188386].